TMEM126A (Homo sapiens): relations recorded in Comparative Toxicogenomics Database
Pathway Commons computed the links between genes from records about chemicals. Many just mean that two genes share a chemical or a treatment in the cited papers.

TMEM126A is affected by (+)-catechin [PMID 24763279]; AM-251 [PMID 16500647]; CGP 52608 [PMID 28238834]; Lactic Acid [PMID 30851411]; Resveratrol [PMID 23557933]; acrylamide [PMID 32763439]; aflatoxin B1 [PMID 27153756]; aristolochic acid A [PMID 33212167]; benzo[a]pyrene [PMID 27901495]; benzo[a]pyrene diol epoxide I [PMID 20382639]; bisphenol A [PMID 31601247]; carbamazepine [PMID 25979313]; cyclosporin A [PMID 25562108]; deguelin [PMID 33512557]; dicrotophos [PMID 28302478]; disodium selenite [PMID 18175754]; fulvestrant [PMID 31601247]; picoxystrobin [PMID 33512557]; quercetin [PMID 21632981]; rotenone [PMID 19013527, 33512557]; urethane [PMID 28818685]; valproic acid [PMID 25979313].
TMEM126A is in a complex with RORA.